enviPath rule Enol ether + Aromatic ether > Keto + Alcohol + Aromatic alcohol + Alcohol: [!#8:7]~[#6:3](-[#6:6])-[#8:2]@-[c:1]:[c:5]>>[#8:2]-[c:1]:[c:5].[!#8:7]~[#6:3](-[#6:6])-[#8]

[!#8:7]~[#6:3](-[#6:6])-[#8:2]@-[c:1]:[c:5]
[#8:2]-[c:1]:[c:5].[!#8:7]~[#6:3](-[#6:6])-[#8]